MNXR196779: pelargonidin 3-O-glucoside 5-O-glucosyltransferase (vanilloyl-glucose)

Reaction: pelargonidin 3-O-beta-D-glucoside (MNXM1368463) + 1-O-(4-hydroxy-3-methoxybenzoyl)-beta-D-glucose (MNXM97184) = pelargonin (MNXM1371950) + vanillate (MNXM982)
Mass and charge balanced.
Compounds:
- pelargonidin 3-O-beta-D-glucoside (MNXM1368463; chebi:144778), C21H20O10, charge 0, SMILES [O-]C1=C2C=C(O[C@@H]3O[C@H](CO)[C@@H](O)[C@H](O)[C@H]3O)C(C3=CC=C(O)C=C3)=[O+]C2=CC(O)=C1
- 1-O-(4-hydroxy-3-methoxybenzoyl)-beta-D-glucose (MNXM97184; chebi:71512), C14H18O9, charge 0, SMILES COC1=C(O)C=CC(C(=O)O[C@@H]2O[C@H](CO)[C@@H](O)[C@H](O)[C@H]2O)=C1
- pelargonin (MNXM1371950; chebi:133365), C27H31O15, charge 1, SMILES OC[C@H]1O[C@@H](OC2=CC3=C(C=C(O)C=C3O[C@@H]3O[C@H](CO)[C@@H](O)[C@H](O)[C@H]3O)[O+]=C2C2=CC=C(O)C=C2)[C@H](O)[C@@H](O)[C@@H]1O
- vanillate (MNXM982; chebi:16632), C8H7O4, charge -1, SMILES COC1=C(O)C=CC(C(=O)[O-])=C1
EC numbers: 2.4.1.299 (cyanidin 3-O-glucoside 5-O-glucosyltransferase (acyl-glucose))

The same reaction in each source database:
- MetaCyc RXN-14439 (pelargonidin 3-O-glucoside 5-O-glucosyltransferase (vanilloyl-glucose)): pelargonidin-3-O-beta-D-glucoside + 1-O-vanilloyl-beta-D-glucose => pelargonidin-3,5-di-O-beta-D-glucoside + vanillate + H+
